# Rv0183 (Monoacylglycerol lipase, O07427), Mycobacterium tuberculosis H37Rv

Lipid metabolism enzyme curated in SwissLipids (SLP:000001038). Curated reactions: 7.

1. 1-butyrylglycerol + H2O => glycerol + H+ + butyrate (RHEA:44325)
2. 1-octanoylglycerol + H2O => glycerol + H+ + octanoate (RHEA:44329)
3. 1-monocaprylglycerol + H2O => decanoate + glycerol + H+ (RHEA:44321)
4. 1-monolauroylglycerol + H2O => glycerol + H+ + dodecanoate (RHEA:44317)
5. H2O + 1-monomyristoylglycerol => glycerol + tetradecanoate + H+ (RHEA:44313)
6. 1-(9Z)-octadecenoylglycerol + H2O => H+ + glycerol + (9Z)-octadecenoate (RHEA:38488)
7. H2O + 2-(9Z)-octadecenoylglycerol => (9Z)-octadecenoate + H+ + glycerol (RHEA:38492)